UDP-N-acetylgalactosamine-undecaprenyl-phosphate N-acetylgalactosaminephosphotransferase
Rhea reaction RHEA:36787

Enzyme classification: EC 2.7.8.40, UDP-N-acetylgalactosamine-undecaprenyl-phosphate N-acetylgalactosaminephosphotransferase
Equation: di-trans,octa-cis-undecaprenyl phosphate + UDP-N-acetyl-alpha-D-galactosamine = N-acetyl-alpha-D-galactosaminyl-di-trans,octa-cis-undecaprenyl diphosphate + UMP
Left side:
- di-trans,octa-cis-undecaprenyl phosphate [ditrans,polycis-undecaprenyl phosphate(2−)]: CHEBI:60392; formula C55H89O4P, charge -2; SMILES CC(C)=CCC/C(C)=C/CC/C(C)=C/CC/C(C)=C\CC/C(C)=C\CC/C(C)=C\CC/C(C)=C\CC/C(C)=C\CC/C(C)=C\CC/C(C)=C\CC/C(C)=C\COP(=O)([O-])[O-]
- UDP-N-acetyl-alpha-D-galactosamine [UDP-N-acetyl-α-D-galactosamine(2−)]: CHEBI:67138; formula C17H25N3O17P2, charge -2; SMILES CC(=O)N[C@H]1[C@@H](OP(=O)([O-])OP(=O)([O-])OC[C@H]2O[C@@H](n3ccc(=O)[nH]c3=O)[C@H](O)[C@@H]2O)O[C@H](CO)[C@H](O)[C@@H]1O
Right side:
- N-acetyl-alpha-D-galactosaminyl-di-trans,octa-cis-undecaprenyl diphosphate [N-acetyl-α-D-galactosaminyl-1-diphospho-ditrans,polycis-undecaprenol(2−)]: CHEBI:74214; formula C63H103NO12P2, charge -2; SMILES CC(=O)N[C@H]1[C@@H](OP(=O)([O-])OP(=O)([O-])OC/C=C(/C)CC/C=C(/C)CC/C=C(/C)CC/C=C(/C)CC/C=C(/C)CC/C=C(/C)CC/C=C(/C)CC/C=C(/C)CC/C=C(\C)CC/C=C(\C)CCC=C(C)C)O[C@H](CO)[C@H](O)[C@@H]1O
- UMP [uridine 5'-monophosphate(2−)]: CHEBI:57865; formula C9H11N2O9P, charge -2; SMILES O=c1ccn([C@@H]2O[C@H](COP(=O)([O-])[O-])[C@@H](O)[C@H]2O)c(=O)[nH]1
Reaction SMILES (left to right): CC(C)=CCC/C(C)=C/CC/C(C)=C/CC/C(C)=C\CC/C(C)=C\CC/C(C)=C\CC/C(C)=C\CC/C(C)=C\CC/C(C)=C\CC/C(C)=C\CC/C(C)=C\COP(=O)([O-])[O-].CC(=O)N[C@H]1[C@@H](OP(=O)([O-])OP(=O)([O-])OC[C@H]2O[C@@H](N3C=CC(=O)NC3=O)[C@H](O)[C@@H]2O)O[C@H](CO)[C@H](O)[C@@H]1O>>CC(=O)N[C@H]1[C@@H](OP(=O)([O-])OP(=O)([O-])OC/C=C(/C)CC/C=C(/C)CC/C=C(/C)CC/C=C(/C)CC/C=C(/C)CC/C=C(/C)CC/C=C(/C)CC/C=C(/C)CC/C=C(\C)CC/C=C(\C)CCC=C(C)C)O[C@H](CO)[C@H](O)[C@@H]1O.O=C1C=CN([C@@H]2O[C@H](COP(=O)([O-])[O-])[C@@H](O)[C@H]2O)C(=O)N1
Status: approved, chemically balanced.
Cross-references: MetaCyc RXN-14571; KEGG R10465

Enzymes curated in Swiss-Prot (2 proteins, 2 organisms):
- Aeromonas hydrophila: wecA, UDP-N-acetylgalactosamine-undecaprenyl-phosphate N-acetylgalactosaminephosphotransferase (B3FN88; experimental; PMID:21335454)
- Bacillus subtilis (strain 168): tuaA, Putative undecaprenyl-phosphate N-acetylgalactosaminyl 1-phosphate transferase (O32274; curator inference; PMID:10048024)

Literature: PMID:21335454
